alpha-L-Rhamnose (cpd01627) in ModelSEED biochemistry

formula C6H12O5, charge 0, mass 164.0; SMILES C[C@@H]1O[C@@H](O)[C@H](O)[C@H](O)[C@H]1O; InChIKey SHZGCJCMOBCMKK-HGVZOGFYSA-N

Synonyms: 6-deoxy-L-mannose; L-mannomethylose; L-rhamnose; WURCS=2.0/1,1,0/[a2211m-1a_1-5]/1/; alpha-6-Deoxy-L-mannose; alpha-L-Mannomethylose; alpha-L-Rha; isodulcit

KEGG C02476; MetaCyc RHAMNOSE; ChEBI 27907

Formed in:
- Phosphate + beta-D-Galactosyl-(1->4)-L-rhamnose <=> D-Galactose 1-phosphate + alpha-L-Rhamnose (rxn16476, EC 2.4.1.247)
- H2O + Alpha-L-Rhamnosides <=> alpha-L-Rhamnose + RH (rxn17962, EC 3.2.1.40)
- H2O [inside] + ATP [inside] + alpha-L-Rhamnose [outside] => ADP [inside] + Phosphate [inside] + H+ [inside] + alpha-L-Rhamnose [inside] (rxn18474, EC 3.6.3.17)
- H2O + 2-O-(4-deoxy-beta-L-threo-hex-4-enopyranuronosyl)-alpha-L-rhamnopyranose <=> alpha-L-Rhamnose + 5-keto-4-deoxyuronate (rxn22501, EC 3.2.1.172)
- alpha-L-Rhamnose [outside] <=> alpha-L-Rhamnose [inside] (rxn29485)
- H+ [outside] + alpha-L-Rhamnose [outside] <=> H+ [inside] + alpha-L-Rhamnose [inside] (rxn29662)
Consumed in:
- Quercetin + alpha-L-Rhamnose => H2O + H+ + Quercitrin (rxn15336, EC 3.2.1.66)
- alpha-L-Rhamnose <=> L-Rhamnulose (rxn15338, EC 5.3.1.14)
- alpha-L-Rhamnose <=> L-Rhamnofuranose (rxn15340)
- alpha-L-Rhamnose <=> beta-L-Rhamnose (rxn26307, EC 5.1.3.-, 5.1.3.32)
- alpha-L-Rhamnose + PD00222 <=> MONOMER-47 (rxn28632)
- alpha-L-Rhamnose + PC00086 <=> CPLX-124 (rxn28633)